Protein: PTPN22 (protein tyrosine phosphatase non-receptor type 22)
Species: Homo sapiens
Database: PhosphoSitePlus regulatory sites
Protein type: EC 3.1.3.48; Motility/polarity/chemotaxis; PHOSPHATASE; Protein phosphatase, tyrosine (non-receptor)
UniProt: Q9Y2R2

Modified sites with a known effect (2):
- S35 phosphorylation: FLKLKRQsTKYKADK | function: enzymatic activity, inhibited; protein conformation | note: I-C11 compound inhibits phosphatase activity of PTPN22 | PMID 18056643
- S751 phosphorylation: KSFTRSKsLKILRNM | function: protein stabilization; molecular association, regulation; intracellular localization | process: signaling pathway regulation | protein binding: CSK (induced) | note: TCR signaling; Inhibits ubiquitination and protein degradation | PMID 32184287
